A compound

Properties
Formula: C23H31FO6
Exact mass: 422.2105
Mol weight: 422.487

The compound described above: 6alpha-Fluoro-17-hydroxycorticosterone 21-acetate
KEGG compound C15256
Also called: 6alpha-Fluoro-11beta,17,21-trihydroxypregn-4-ene-3,20-dione 21-acetate

Cross-references
PubChem: 17396253
ChEBI: 79758
NIKKAJI: J2.792.179E
